TRBV12-3: pathway-derived functional interactions
Reactome functional interaction network. Organism: Homo sapiens.

TRBV12-3 acts on [catalysis, same complex, shared input] ZAP70.
TRBV12-3 acts on [catalysis] GRAP2, LAT, LCP2, PLCG1, PRKCQ.
TRBV12-3 acts on and is acted on by [catalysis, same complex, shared input] CD247, CD3D, CD3E, CD3G, CD4, HLA-DPA1, HLA-DPB1, HLA-DQA1, HLA-DQA2, HLA-DQB1, HLA-DQB2, HLA-DRA, HLA-DRB1, HLA-DRB3, HLA-DRB4, HLA-DRB5, LCK, TRAC, TRAV19, TRAV29DV5, TRAV8-4.
TRBV12-3 acts on and is acted on by [catalysis, shared input] TRBC1, TRBV7-9.
TRBV12-3 is acted on by [catalysis] CD274, CSK, PAG1, PDCD1, PDCD1LG2, PTPN11, PTPN22, PTPN6.
TRBV12-3 is functionally linked, without direction, to [catalysis, inhibition] PTPRC, PTPRJ.
TRBV12-3 is functionally linked, without direction, to [same complex, shared input] B2M, CD1A, CD1B, CD1C, CD1D, HLA-A, HLA-B, HLA-C, HLA-E, HLA-F, HLA-G, HLA-H.
TRBV12-3 is functionally linked, without direction, to [same complex] CD8A, CD8B.
TRBV12-3 is inhibited by (-) [inhibition] CD101.